# 3-(3,5-diiodo-4-hydroxyphenyl)lactate:NAD+ oxidoreductase
KEGG reaction R03431

## Equation
3-(3,5-Diiodo-4-hydroxyphenyl)lactate + NAD+ <=> 3,5-Diiodo-4-hydroxyphenylpyruvate + NADH + H+

## Compounds
- NAD+ (C00003, C21H28N7O14P2)
- NADH (C00004, C21H29N7O14P2)
- H+ (C00080, H)
- 3,5-Diiodo-4-hydroxyphenylpyruvate (C01244, C9H6I2O4)
- 3-(3,5-Diiodo-4-hydroxyphenyl)lactate (C04367, C9H8I2O4)

## Substrate-product pairs
- NAD+ / NADH (RC00001)
- 3,5-Diiodo-4-hydroxyphenylpyruvate / 3-(3,5-Diiodo-4-hydroxyphenyl)lactate (RC00031)

## Enzymes
- 1.1.1.97 3-hydroxybenzyl-alcohol dehydrogenase (EC 1.1.1.37)

## Cross-references
- RHEA: 20296
